CHD9 (chromodomain helicase DNA binding protein 9)
Signalling relations curated in SPIKE. Organism: Homo sapiens.

- Member of: CHD (family)
- Interacts with: ESR1 (Y2H) [PMID 17145710]; NR1I3 (Y2H) [PMID 17145710]; MED19 (Y2H) [PMID 17145710]; PPARA (Y2H) [PMID 17145710]